Pathway figure: Genomics in cardiovascular diseases: analysis of the importance of the toll-like receptor signaling pathway.
Paper: Genomics in cardiovascular diseases: analysis of the importance of the toll-like receptor signaling pathway. J Bustamante, et al. Int J Gen Med. 2012;5:849-859. PMC3508562, Figure 2
Text mining of the figure suggests these Homo sapiens genes: CD14, TLR5, TLR4, TLR3, MYD88, TIRAP, IRAK4, IRAK1, TLR7, TLR8, TLR9, TRAF6, TBK1, IRF3

Caption: TLR4 signaling pathway.Note: Activation sequence of each of the mediators that is involved and the molecules produced as a consequence of their activation and expression.Abbreviations: TLR, toll-like receptor; I/R, ischemic/reperfusion; NF-κB, nuclear factor κB; IL, interleukin; LPS, lipopolysaccharide; MAPK, mitogen-activated protein kinase; TRAM, TRIF-related adaptor molecule; TBK1, activator-binding kinase 1; IRAK, interleukin receptor-associated kinase; TNF-α, tumour necrosis factor-α; TRAF, TNF receptor-associated factor.
